# heme transport system ATP-binding protein
KEGG ortholog K10834
Symbol: hmuV, phuV, bhuV, hemV
EC: 7.6.2.5

Functional classification:
KEGG Orthology (KO) > Brite Hierarchies > Protein families: signaling and cellular processes > Transporters
Enzymes > 7. Translocases > 7.6  Catalysing the translocation of other compounds > 7.6.2  Linked to the hydrolysis of a nucleoside triphosphate > 7.6.2.5  ABC-type heme transporter
Transporters > ABC transporters, prokaryotic type > Metallic cation, iron-siderophore and vitamin B12 transporters > Heme transporter

Genes in model organisms:
Pseudomonas aeruginosa PAO1: PA4706

Cross-references:
COG: COG1120
GO: 0015439
TC: 3.A.1.14

References:
Hornung JM et al. The hmu locus of Yersinia pestis is essential for utilization of free haemin and haem--protein complexes as iron sources. Mol Microbiol 20:725-39 (1996) PMID:9026634
Naoe Y et al. Crystal structure of bacterial haem importer complex in the inward-facing conformation. Nat Commun 7:13411 (2016) doi:10.1038/ncomms13411
Vanderpool CK and Armstrong SK. The Bordetella bhu locus is required for heme iron utilization. J Bacteriol 183:4278-87 (2001) doi:10.1128/JB.183.14.4278-4287.2001
Letoffe S et al. Functional differences between heme permeases: Serratia marcescens HemTUV permease exhibits a narrower substrate specificity (restricted to heme) than the  Escherichia coli DppABCDF peptide-heme permease. J Bacteriol 190:1866-70 (2008) doi:10.1128/JB.01636-07
